Heme O biosynthesis in Rhodopseudomonas palustris (strain ATCC BAA-98 / CGA009)

Class: Porphyrin-containing compound metabolism

Sub-pathway: heme O from protoheme
Step 1 of 1: Protoheme IX farnesyltransferase, gene ctaB (RPA0833), UniProt Q6NBJ5, EC 2.5.1.141
  heme b + (2E,6E)-farnesyl diphosphate + H2O = Fe(II)-heme o + diphosphate [RHEA:28070]
  Location: Cell inner membrane; Multi-pass membrane protein
  Evidence for the pathway: by sequence model
